Organism: Homo sapiens
Source: Exocarta, tissue

Members (4):
1. HSP90AA1, PDCD6IP, SDCBP, TUBA1B

Category: Lung epithelial cells